MNXR113139: ATP:hygromycin-B 4-O-phosphotransferase

Reaction: H(+) (MNXM1) + ATP (MNXM3) + Hygromycin B (MNXM732870) = ADP (MNXM40333) + 4-O-Phosphohygromycin B (MNXM738141)
Mass and charge balanced.
EC numbers: 2.7.1.163 (hygromycin B 4-O-kinase)

The same reaction in each source database:
- KEGG R09729 (ATP:hygromycin-B 4-O-phosphotransferase): ATP + Hygromycin B <=> ADP + 4-O-Phosphohygromycin B
